Relation graph of KEGG pathways in which differentially expressed genes were significantly enriched
Identification of Key Genes and Pathways in Cervical Cancer by Bioinformatics Analysis. Xuan Wu, et al. Int J Med Sci. 2019;16(6):800-812. PMC6643108, Figure 5

Relation graph of KEGG pathways in which differentially expressed genes were significantly enriched. There were 5 pathways in the relation graph, including cell cycle, DNA replication, p53 signalling pathway, pathways in cancer and oocyte meiosis. Red: up-regulation; Blue: down-regulation.

Possible Homo sapiens genes, matched automatically to the figure's text: FOS, LAMC2, MAPK9, BID, FAS, CCNE2, PCNA
